A logical model (Homo sapiens)

Compartments: Pertussis (size 1)

Species
- ITGAM: symbol qual_ITGAM; KEGG hsa:3684; GeneID 3684; OMIM:120980; Ensembl ENSG00000169896; UniProt P11215 ITGAM; hgnc HGNC:6149. Original Kegg Entry Description for “ITGAM, CD11B, CR3A, MAC-1, MAC1A, MGC117044, MO1A, SLEB6”: integrin, alpha M (complement component 3 receptor 3 subunit)
- ITGB1: symbol qual_ITGB1; KEGG hsa:3688; GeneID 3688; OMIM:135630; Ensembl ENSG00000150093; UniProt P05556 ITGB1; hgnc HGNC:6153. Original Kegg Entry Description for “ITGB1, CD29, FNRB, GPIIA, MDF2, MSK12, VLA-BETA, VLAB”: integrin, beta 1 (fibronectin receptor, beta polypeptide, antigen CD29 includes MDF2, MSK12)
- ITGB2: symbol qual_ITGB2; KEGG hsa:3689; GeneID 3689; OMIM:600065; Ensembl ENSG00000160255; UniProt P05107 ITGB2; hgnc HGNC:6155. Original Kegg Entry Description for “ITGB2, CD18, LAD, LCAMB, LFA-1, MAC-1, MF17, MFI7”: integrin, beta 2 (complement component 3 receptor 3 and 4 subunit)
- CALM: symbol qual_CALM; KEGG hsa:163688; KEGG hsa:51806; KEGG hsa:801; KEGG hsa:805; KEGG hsa:808; KEGG hsa:810; GeneID 163688; GeneID 51806. Original Kegg Entry Description for “CALML6, CAGLP”: calmodulin-like 6 Description for “CALML5, CLSP”: calmodulin-like 5 Description for “CALM1, CALM2, CALM3, CALML2, CAMI, DD132, PHKD, caM”: calmodulin 1 (phosphorylase kinase, delta) (EC:2.7.11.19) Description for “CALM2, CALM1, CALM3, CAMII, FLJ99410, PHKD, PHKD2”: calmodulin 2 (phosphorylase kinase, delta) (EC:2.7.11.19) Description for “CALM3, CALM1, CALM2, PHKD, PHKD3”: calmodulin 3 (phosphorylase kinase, delta) (EC:2.7.11.19) Description for “CALML3, CLP”: calmodulin-like 3
- Ca2+: symbol qual_Ca2; KEGG C00076; CHEBI:29108. Original Kegg Entry Calcium ion All given names: Calcium cation Ca2+ Calcium(2+) Calcium ion Formula: Ca
- ATP: symbol qual_ATP; KEGG C00002; CHEBI:15422. Original Kegg Entry Adenosine 5'-triphosphate All given names: ATP Adenosine 5'-triphosphate Formula: C10H16N5O13P3
- cAMP: symbol qual_cAMP; KEGG C00575; CHEBI:17489. Original Kegg Entry cAMP All given names: 3',5'-Cyclic AMP Cyclic adenylic acid Cyclic AMP Adenosine 3',5'-phosphate Adenosine 3',5'-cyclic phosphate cAMP Formula: C10H12N5O6P
- TLR4: symbol qual_TLR4; KEGG hsa:7099; GeneID 7099; OMIM:603030; Ensembl ENSG00000136869; UniProt O00206 TLR4; UniProt D1CS53 TLR4; hgnc HGNC:11850. Original Kegg Entry Description for “TLR4, ARMD10, CD284, TOLL, hToll”: toll-like receptor 4
- LPS: symbol qual_LPS; KEGG C00338; CHEBI:16412. Original Kegg Entry LPS All given names: Lipopolysaccharide LPS
- LOS: symbol qual_LOS; KEGG C19596. Original Kegg Entry LOS All given names: Lipooligosaccharide LOS
- LY96: symbol qual_LY96; KEGG hsa:23643; GeneID 23643; OMIM:605243; Ensembl ENSG00000154589; UniProt Q9Y6Y9 LY96; UniProt E5RJJ7 LY96; hgnc HGNC:17156. Original Kegg Entry Description for “LY96, ESOP-1, MD-2, MD2, ly-96”: lymphocyte antigen 96
- RELA: symbol qual_RELA; KEGG hsa:4790; KEGG hsa:5970; GeneID 4790; GeneID 5970; OMIM:164011; OMIM:164014; Ensembl ENSG00000109320; Ensembl ENSG00000173039. Original Kegg Entry Description for “NFKB1, DKFZp686C01211, EBP-1, KBF1, MGC54151, NF-kappa-B, NF-kappaB, NFKB-p105, NFKB-p50, NFkappaB, p105, p50”: nuclear factor of kappa light polypeptide gene enhancer in B-cells 1 Description for “RELA, MGC131774, NFKB3, p65”: v-rel reticuloendotheliosis viral oncogene homolog A (avian)
- MYD88: symbol qual_MYD88; KEGG hsa:4615; GeneID 4615; OMIM:602170; Ensembl ENSG00000172936; UniProt Q99836 MYD88; UniProt B4DQ60 MYD88; UniProt B4DQ72 MYD88; hgnc HGNC:7562. Original Kegg Entry Description for “MYD88, MYD88D”: myeloid differentiation primary response gene (88)
- TIRAP: symbol qual_TIRAP; KEGG hsa:114609; GeneID 114609; OMIM:606252; Ensembl ENSG00000150455; UniProt P58753 TIRAP; UniProt Q56UH9 TIRAP; hgnc HGNC:17192. Original Kegg Entry Description for “TIRAP, FLJ42305, Mal, wyatt”: toll-interleukin 1 receptor (TIR) domain containing adaptor protein
- IRF3: symbol qual_IRF3; KEGG hsa:3661; GeneID 3661; OMIM:603734; Ensembl ENSG00000126456; UniProt Q14653 IRF3; UniProt Q7Z5G6 IRF3; UniProt E2GIM5; UniProt E2GIM7. Original Kegg Entry Description for “IRF3”: interferon regulatory factor 3
- NOD1: symbol qual_NOD1; KEGG hsa:10392; GeneID 10392; OMIM:605980; Ensembl ENSG00000106100; UniProt Q9Y239 NOD1; hgnc HGNC:16390. Original Kegg Entry Description for “NOD1, CARD4, CLR7.1, NLRC1”: nucleotide-binding oligomerization domain containing 1
- IL1: symbol qual_IL1; KEGG hsa:3552; KEGG hsa:3553; GeneID 3552; GeneID 3553; OMIM:147760; OMIM:147720; Ensembl ENSG00000115008; Ensembl ENSG00000125538. Original Kegg Entry Description for “IL1A, IL-1A, IL1, IL1-ALPHA, IL1F1”: interleukin 1, alpha Description for “IL1B, IL-1, IL1-BETA, IL1F2”: interleukin 1, beta
- NOS2: symbol qual_NOS2; KEGG hsa:4843; GeneID 4843; OMIM:163730; Ensembl ENSG00000007171; UniProt P35228 NOS2; hgnc HGNC:7873; EC 1.14.13.39. Original Kegg Entry Description for “NOS2, HEP-NOS, INOS, NOS, NOS2A”: nitric oxide synthase 2, inducible
- IL6: symbol qual_IL6; KEGG hsa:3569; GeneID 3569; OMIM:147620; Ensembl ENSG00000136244; UniProt P05231 IL6; UniProt B4DVM1; UniProt Q75MH2; hgnc HGNC:6018. Original Kegg Entry Description for “IL6, BSF2, HGF, HSF, IFNB2, IL-6”: interleukin 6 (interferon, beta 2)
- IL1B: symbol qual_IL1B; KEGG hsa:3553; GeneID 3553; OMIM:147720; Ensembl ENSG00000125538; UniProt P01584 IL1B; hgnc HGNC:5992. Original Kegg Entry Description for “IL1B, IL-1, IL1-BETA, IL1F2”: interleukin 1, beta
- IL23A: symbol qual_IL23A; KEGG hsa:51561; GeneID 51561; OMIM:605580; Ensembl ENSG00000110944; UniProt Q9NPF7 IL23A; hgnc HGNC:15488. Original Kegg Entry Description for “IL23A, IL-23, IL-23A, IL23P19, MGC79388, P19, SGRF”: interleukin 23, alpha subunit p19
- SFTPA1: symbol qual_SFTPA1; KEGG hsa:653509; GeneID 653509; OMIM:178630; Ensembl ENSG00000122852; UniProt Q8IWL2 SFTPA1; UniProt E3VLE0 SFTPA1; UniProt B4DNP6; hgnc HGNC:10798. Original Kegg Entry Description for “SFTPA1, COLEC4, FLJ50593, FLJ51913, FLJ61144, FLJ77898, FLJ79095, FLJ99559, MGC133365, MGC198590, PSAP, PSP-A, PSPA, SFTP1, SFTPA1B, SP-A, SP-A1, SPA, SPA1”: surfactant protein A1
- GNAI: symbol qual_GNAI; KEGG hsa:2770; KEGG hsa:2771; KEGG hsa:2773; GeneID 2770; GeneID 2771; GeneID 2773; OMIM:139310; OMIM:139360. Original Kegg Entry Description for “GNAI1, Gi”: guanine nucleotide binding protein (G protein), alpha inhibiting activity polypeptide 1 Description for “GNAI2, GIP, GNAI2B, H_LUCA15.1, H_LUCA16.1”: guanine nucleotide binding protein (G protein), alpha inhibiting activity polypeptide 2 Description for “GNAI3, 87U6, FLJ26559”: guanine nucleotide binding protein (G protein), alpha inhibiting activity polypeptide 3
- IL8: symbol qual_IL8; KEGG hsa:3576; GeneID 3576; OMIM:146930; Ensembl ENSG00000169429; UniProt P10145 CXCL8; hgnc HGNC:6025. Original Kegg Entry Description for “IL8, CXCL8, GCP-1, GCP1, LECT, LUCT, LYNAP, MDNCF, MONAP, NAF, NAP-1, NAP1”: interleukin 8
- CXCL: symbol qual_CXCL; KEGG hsa:6372; KEGG hsa:6374; GeneID 6372; GeneID 6374; OMIM:138965; OMIM:600324; Ensembl ENSG00000124875; Ensembl ENSG00000163735. Original Kegg Entry Description for “CXCL6, CKA-3, GCP-2, GCP2, SCYB6”: chemokine (C-X-C motif) ligand 6 (granulocyte chemotactic protein 2) Description for “CXCL5, ENA-78, SCYB5”: chemokine (C-X-C motif) ligand 5
- ITGA5: symbol qual_ITGA5; KEGG hsa:3678; GeneID 3678; OMIM:135620; Ensembl ENSG00000161638; UniProt P08648 ITGA5; hgnc HGNC:6141. Original Kegg Entry Description for “ITGA5, CD49e, FNRA, VLA5A”: integrin, alpha 5 (fibronectin receptor, alpha polypeptide)
- RHOA: symbol qual_RHOA; KEGG hsa:387; GeneID 387; OMIM:165390; Ensembl ENSG00000067560; UniProt P61586 RHOA; UniProt Q9BVT0; hgnc HGNC:667. Original Kegg Entry Description for “RHOA, ARH12, ARHA, RHO12, RHOH12”: ras homolog gene family, member A
- CFL: symbol qual_CFL; KEGG hsa:1072; KEGG hsa:1073; GeneID 1072; GeneID 1073; OMIM:601442; OMIM:601443; Ensembl ENSG00000172757; Ensembl ENSG00000165410. Original Kegg Entry Description for “CFL1, CFL”: cofilin 1 (non-muscle) Description for “CFL2, NEM7”: cofilin 2 (muscle)
- CASP3: symbol qual_CASP3; KEGG hsa:836; GeneID 836; OMIM:600636; Ensembl ENSG00000164305; UniProt P42574 CASP3; hgnc HGNC:1504; EC 3.4.22.56. Original Kegg Entry Description for “CASP3, CPP32, CPP32B, SCA-1”: caspase 3, apoptosis-related cysteine peptidase
- CASP7: symbol qual_CASP7; KEGG hsa:840; GeneID 840; OMIM:601761; Ensembl ENSG00000165806; UniProt P55210 CASP7; hgnc HGNC:1508; EC 3.4.22.60. Original Kegg Entry Description for “CASP7, CMH-1, ICE-LAP3, MCH3”: caspase 7, apoptosis-related cysteine peptidase (EC:3.4.22.60)
- Apoptosis: symbol qual_Apoptosis; KEGG hsa04210; GO:0006915. Original Kegg Entry Apoptosis - Homo sapiens (human)
- Heparin: symbol qual_Heparin; KEGG C00374; CHEBI:28304. Original Kegg Entry Bemiparin All given names: Heparin Enoxaparin Bemiparin Formula: (C26H40N2O36S5)n
- C1R: symbol qual_C1R; KEGG hsa:715; GeneID 715; OMIM:613785; Ensembl ENSG00000159403; UniProt P00736 C1R; hgnc HGNC:1246; EC 3.4.21.41. Original Kegg Entry Description for “C1R”: complement component 1, r subcomponent (EC:3.4.21.41)
- C1S: symbol qual_C1S; KEGG hsa:716; GeneID 716; OMIM:120580; Ensembl ENSG00000182326; UniProt P09871 C1S; hgnc HGNC:1247; EC 3.4.21.42. Original Kegg Entry Description for “C1S, FLJ44757”: complement component 1, s subcomponent (EC:3.4.21.42)
- C1Q: symbol qual_C1Q; KEGG hsa:712; KEGG hsa:713; KEGG hsa:714; GeneID 712; GeneID 713; GeneID 714; OMIM:120550; OMIM:120570. Original Kegg Entry Description for “C1QA”: complement component 1, q subcomponent, A chain Description for “C1QB”: complement component 1, q subcomponent, B chain Description for “C1QC, C1Q-C, C1QG, FLJ27103”: complement component 1, q subcomponent, C chain
- C4BP: symbol qual_C4BP; KEGG hsa:722; KEGG hsa:725; GeneID 722; GeneID 725; OMIM:120830; OMIM:120831; Ensembl ENSG00000123838; Ensembl ENSG00000123843. Original Kegg Entry Description for “C4BPA, C4BP, PRP”: complement component 4 binding protein, alpha Description for “C4BPB, C4BP”: complement component 4 binding protein, beta
- SERPING1: symbol qual_SERPING1; KEGG hsa:710; GeneID 710; OMIM:606860; Ensembl ENSG00000149131; UniProt P05155 SERPING1; UniProt E9KL26; hgnc HGNC:1228. Original Kegg Entry Description for “SERPING1, C1IN, C1INH, C1NH, HAE1, HAE2”: serpin peptidase inhibitor, clade G (C1 inhibitor), member 1
- C4A: symbol qual_C4A; KEGG hsa:720; KEGG hsa:721; GeneID 720; GeneID 721; OMIM:120810; OMIM:120820; Ensembl ENSG00000244731; Ensembl ENSG00000224389. Original Kegg Entry Description for “C4A, C4, C4A2, C4A3, C4A4, C4A6, C4S, CO4, CPAMD2, MGC164979, RG”: complement component 4A (Rodgers blood group) Description for “C4B, C4B1, C4B12, C4B2, C4B3, C4B5, C4F, CH, CO4, CPAMD3, FLJ60561, MGC164979”: complement component 4B (Chido blood group)
- C2: symbol qual_C2; KEGG hsa:717; GeneID 717; OMIM:613927; Ensembl ENSG00000166278; UniProt P06681 C2; UniProt Q53HP3; UniProt Q5JP69; UniProt B4DV20 C2. Original Kegg Entry Description for “C2, CO2, DKFZp779M0311”: complement component 2 (EC:3.4.21.43)
- C3: symbol qual_C3; KEGG hsa:718; GeneID 718; OMIM:120700; Ensembl ENSG00000125730; UniProt P01024 C3; hgnc HGNC:1318. Original Kegg Entry Description for “C3, AHUS5, ARMD9, ASP, CPAMD1”: complement component 3
- C5: symbol qual_C5; KEGG hsa:727; GeneID 727; OMIM:120900; Ensembl ENSG00000106804; UniProt P01031 C5; hgnc HGNC:1331. Original Kegg Entry Description for “C5, CPAMD4, FLJ17816, FLJ17822, MGC142298”: complement component 5
- Magnesium sulfate: symbol qual_Magnesium_sulfate; KEGG C12505. Original Kegg Entry Magnesium sulfate heptahydrate All given names: Magnesium sulfate Magnesium sulfate heptahydrate Formula: MgSO4. 7H2O
- Niacin: symbol qual_Niacin; KEGG C00253; CHEBI:15940. Original Kegg Entry 3-Pyridinecarboxylic acid All given names: Nicotinate Nicotinic acid Niacin 3-Pyridinecarboxylic acid Formula: C6H5NO2
- Bacterial secretion system: symbol qual_Bacterial_secretion_system; KEGG map03070. Original Kegg Entry Bacterial secretion system
- Two-component system: symbol qual_Twocomponent_system; KEGG map02020. Original Kegg Entry Two-component system
- Complement and coagulation cascades: symbol qual_Complement_and_coagulation_cascades; KEGG hsa04610. Original Kegg Entry Complement and coagulation cascades - Homo sapiens (human)
- MAPK1: symbol qual_MAPK1; KEGG hsa:1432; KEGG hsa:5600; KEGG hsa:5603; KEGG hsa:6300; GeneID 1432; GeneID 5600; GeneID 5603; GeneID 6300. Original Kegg Entry Description for “MAPK14, CSBP, CSBP1, CSBP2, CSPB1, EXIP, Mxi2, PRKM14, PRKM15, RK, SAPK2A, p38, p38ALPHA”: mitogen-activated protein kinase 14 (EC:2.7.11.24) Description for “MAPK11, P38B, P38BETA2, PRKM11, SAPK2, SAPK2B, p38-2, p38Beta”: mitogen-activated protein kinase 11 (EC:2.7.11.24) Description for “MAPK13, MGC99536, PRKM13, SAPK4, p38delta”: mitogen-activated protein kinase 13 (EC:2.7.11.24) Description for “MAPK12, ERK3, ERK6, P38GAMMA, PRKM12, SAPK-3, SAPK3”: mitogen-activated protein kinase 12
- MAPK: symbol qual_MAPK; KEGG hsa:5594; KEGG hsa:5595; GeneID 5594; GeneID 5595; OMIM:176948; OMIM:601795; Ensembl ENSG00000100030; Ensembl ENSG00000102882. Original Kegg Entry Description for “MAPK1, ERK, ERK2, ERT1, MAPK2, P42MAPK, PRKM1, PRKM2, p38, p40, p41, p41mapk”: mitogen-activated protein kinase 1 Description for “MAPK3, ERK-1, ERK1, ERT2, HS44KDAP, HUMKER1A, MGC20180, P44ERK1, P44MAPK, PRKM3, p44-ERK1, p44-MAPK”: mitogen-activated protein kinase 3
- FOS: symbol qual_FOS; KEGG hsa:2353; KEGG hsa:3725; GeneID 2353; GeneID 3725; OMIM:164810; OMIM:165160; Ensembl ENSG00000170345; Ensembl ENSG00000177606. Original Kegg Entry Description for “FOS, AP-1, C-FOS, p55”: FBJ murine osteosarcoma viral oncogene homolog Description for “JUN, AP-1, AP1, c-Jun”: jun proto-oncogene
- MAPK: symbol qual_MAPK_1; KEGG hsa:5599; KEGG hsa:5601; KEGG hsa:5602; GeneID 5599; GeneID 5601; GeneID 5602; OMIM:601158; OMIM:602896. Original Kegg Entry Description for “MAPK8, JNK, JNK1, JNK1A2, JNK21B1/2, PRKM8, SAPK1”: mitogen-activated protein kinase 8 Description for “MAPK9, JNK-55, JNK2, JNK2A, JNK2ALPHA, JNK2B, JNK2BETA, PRKM9, SAPK, p54a, p54aSAPK”: mitogen-activated protein kinase 9 (EC:2.7.11.24) Description for “MAPK10, FLJ12099, FLJ33785, JNK3, JNK3A, MGC50974, PRKM10, p493F12, p54bSAPK”: mitogen-activated protein kinase 10 (EC:2.7.11.24)
- TNF: symbol qual_TNF; KEGG hsa:7124; GeneID 7124; OMIM:191160; Ensembl ENSG00000232810; UniProt P01375 TNF; UniProt C1K3N5; UniProt Q5STB3; hgnc HGNC:11892. Original Kegg Entry Description for “TNF, DIF, TNF-alpha, TNFA, TNFSF2”: tumor necrosis factor
- IRAK1: symbol qual_IRAK1; KEGG hsa:3654; GeneID 3654; OMIM:300283; Ensembl ENSG00000184216; UniProt P51617 IRAK1; hgnc HGNC:6112; EC 2.7.11.1. Original Kegg Entry Description for “IRAK1, IRAK, pelle”: interleukin-1 receptor-associated kinase 1 (EC:2.7.11.1)
- TRAF6: symbol qual_TRAF6; KEGG hsa:7189; GeneID 7189; OMIM:602355; Ensembl ENSG00000175104; UniProt Q9Y4K3 TRAF6; hgnc HGNC:12036. Original Kegg Entry Description for “TRAF6, MGC:3310, RNF85”: TNF receptor-associated factor 6
- TICAM2: symbol qual_TICAM2; KEGG hsa:353376; GeneID 353376; OMIM:608321; Ensembl ENSG00000243414; UniProt Q86XR7 TICAM2; hgnc HGNC:21354. Original Kegg Entry Description for “TICAM2, MGC129876, MGC129877, TICAM-2, TIRAP3, TIRP, TRAM”: toll-like receptor adaptor molecule 2
- TICAM1: symbol qual_TICAM1; KEGG hsa:148022; GeneID 148022; OMIM:607601; Ensembl ENSG00000127666; UniProt Q8IUC6 TICAM1; hgnc HGNC:18348. Original Kegg Entry Description for “TICAM1, MGC35334, PRVTIRB, TICAM-1, TRIF”: toll-like receptor adaptor molecule 1
- MAPK signaling pathway: symbol qual_MAPK_signaling_pathway; KEGG hsa04010. Original Kegg Entry MAPK signaling pathway - Homo sapiens (human)
- Toll-like receptor signaling pathway: symbol qual_Tolllike_receptor_signaling_pathway; KEGG hsa04620. Original Kegg Entry Toll-like receptor signaling pathway - Homo sapiens (human)
- CD14: symbol qual_CD14; KEGG hsa:929; GeneID 929; OMIM:158120; Ensembl ENSG00000170458; UniProt P08571 CD14; hgnc HGNC:1628. Original Kegg Entry Description for “CD14”: CD14 molecule
- IL12: symbol qual_IL12; KEGG hsa:3592; KEGG hsa:3593; GeneID 3592; GeneID 3593; OMIM:161560; OMIM:161561; Ensembl ENSG00000168811; Ensembl ENSG00000113302. Original Kegg Entry Description for “IL12A, CLMF, IL-12A, NFSK, NKSF1, P35”: interleukin 12A (natural killer cell stimulatory factor 1, cytotoxic lymphocyte maturation factor 1, p35) Description for “IL12B, CLMF, CLMF2, IL-12B, NKSF, NKSF2”: interleukin 12B (natural killer cell stimulatory factor 2, cytotoxic lymphocyte maturation factor 2, p40)
- IL10: symbol qual_IL10; KEGG hsa:3586; GeneID 3586; OMIM:124092; Ensembl ENSG00000136634; UniProt P22301 IL10; UniProt Q6FGW4; hgnc HGNC:5962. Original Kegg Entry Description for “IL10, CSIF, IL-10, IL10A, MGC126450, MGC126451, TGIF”: interleukin 10
- IRF8: symbol qual_IRF8; KEGG hsa:3394; GeneID 3394; OMIM:601565; Ensembl ENSG00000140968; UniProt Q02556 IRF8; hgnc HGNC:5358. Original Kegg Entry Description for “IRF8, H-ICSBP, ICSBP, ICSBP1, IRF-8”: interferon regulatory factor 8
- IRF1: symbol qual_IRF1; KEGG hsa:3659; GeneID 3659; OMIM:147575; Ensembl ENSG00000125347; UniProt P10914 IRF1; UniProt Q6FHN8; hgnc HGNC:6116. Original Kegg Entry Description for “IRF1, IRF-1, MAR”: interferon regulatory factor 1
- K+: symbol qual_K; KEGG C00238; CHEBI:29103. Original Kegg Entry Potassium ion All given names: Potassium cation K+ Potassium(1+) Potassium ion Formula: K
- CASP1: symbol qual_CASP1; KEGG hsa:834; GeneID 834; OMIM:147678; Ensembl ENSG00000137752; UniProt P29466 CASP1; hgnc HGNC:1499; EC 3.4.22.36. Original Kegg Entry Description for “CASP1, ICE, IL1BC, P45”: caspase 1, apoptosis-related cysteine peptidase (interleukin 1, beta, convertase) (EC:3.4.22.36)
- NLRP3: symbol qual_NLRP3; KEGG hsa:114548; GeneID 114548; OMIM:606416; Ensembl ENSG00000162711; UniProt Q96P20 NLRP3; UniProt B2RC97 NLRP3; hgnc HGNC:16400. Original Kegg Entry Description for “NLRP3, AGTAVPRL, AII, AVP, C1orf7, CIAS1, CLR1.1, FCAS, FCU, FLJ95925, MWS, NALP3, PYPAF1”: NLR family, pyrin domain containing 3
- PYCARD: symbol qual_PYCARD; KEGG hsa:29108; GeneID 29108; OMIM:606838; Ensembl ENSG00000103490; UniProt Q9ULZ3 PYCARD; hgnc HGNC:16608. Original Kegg Entry Description for “PYCARD, ASC, CARD5, MGC10332, TMS, TMS-1, TMS1”: PYD and CARD domain containing
- IRAK4: symbol qual_IRAK4; KEGG hsa:51135; GeneID 51135; OMIM:606883; Ensembl ENSG00000198001; UniProt Q9NWZ3 IRAK4; UniProt B4E359; UniProt Q69FE3; UniProt B2RAP9. Original Kegg Entry Description for “IRAK4, IPD1, IRAK-4, NY-REN-64, REN64”: interleukin-1 receptor-associated kinase 4 (EC:2.7.11.1)
- Glycolipid: symbol qual_Glycolipid; KEGG C05005. Original Kegg Entry Glycolipid
- undefined: symbol qual_undefined; KEGG hsa:834; KEGG hsa:114548; KEGG hsa:29108. Original Kegg Entry This species is a group, consisting of 3 components: CASP1 NLRP3 PYCARD

Logical rules
- undefined: 
   inputs: K+ (regulates)
- IL1: 
   inputs: undefined (activates)
- RHOA: 
   inputs: ATP (regulates)
- CFL: 
   inputs: RHOA (activates)
- undefined: 
   inputs: undefined (activates)
- C3: 
   inputs: undefined (activates)
- C5: 
   inputs: undefined (activates)
- undefined: 
   inputs: SERPING1 (inhibits)
- C4A: 
   inputs: C4BP (inhibits)
- undefined: 
   inputs: TLR4 (activates)
- TICAM2: 
   inputs: TLR4 (activates)
- undefined: 
   inputs: MYD88 (activates)
- TRAF6: 
   inputs: undefined (activates)
- TICAM1: 
   inputs: TICAM2 (activates)
- MAPK (qual_MAPK): 
   inputs: TLR4 (activates)
- GNAI: 
   inputs: TLR4 (activates)
- MAPK1: 
   inputs: GNAI (activates)
- MAPK (qual_MAPK_1): 
   inputs: GNAI (activates)
- MAPK (qual_MAPK): 
   inputs: GNAI (activates)
- MAPK1: 
   inputs: TRAF6 (activates)
- MAPK (qual_MAPK_1): 
   inputs: TRAF6 (activates)
- RELA: 
   inputs: TRAF6 (activates)
- IRF3: 
   inputs: TICAM1 (activates)
- FOS: 
   inputs: MAPK1 (activates)
- FOS: 
   inputs: MAPK (qual_MAPK_1) (activates)
- FOS: 
   inputs: MAPK (qual_MAPK) (activates)
- MAPK1: 
   inputs: cAMP (regulates)
- MAPK (qual_MAPK): 
   inputs: cAMP (regulates)
- IL1: 
   inputs: NOD1 (activates)
- NOS2: 
   inputs: IL1 (activates)
- IL12: 
   inputs: IRF1 (activates)
- IL12: 
   inputs: IRF8 (activates)

This is Pertussis (SBML model, repository biomodels-net/path2models).

Organism: Homo sapiens
Annotated as: KEGG hsa05133

Model of “Pertussis” in “Homo sapiens (human)”
Pertussis, also known as whooping cough, is an acute respiratory infectious disease caused by a bacteria called Bordetella Pertussis. The characteristic symptoms are paroxysmal cough, inspiratory wheezing and post-tussive vomiting. Following the inhalation of respiratory secretions from an infected individual, bacteria enter the upper respiratory tract and adhere to epithelial cells. Several adhesion factors have been implicated: the filamentous hemagglutinin (FHA), fimbriae, and pertactin (Prn). Pertussis toxin (Ptx) and adenylate cyclase toxin (ACT) have been identified so far as major protein toxins of B. pertussis. PTX is a hexameric AB5-type exotoxin. Catalytic A subunit catalyzes the ADP-ribosylation of the Gi subunits of the heterotrimeric G protein, then inhibits multiple downstream pathways. ACT is able to penetrate the cytoplasmic membrane of host cells and becomes activated through the cleavage and the binding of calmodulin (CaM). Activated ACT converts ATP to cyclic AMP and subverts cellular signaling pathways.
Original Entry
KGML comment: “Creation date: Jun 17, 2011 10:46:55 +0900 (GMT+09:00)”
KGML version was: 0.71